Pathway figure: Simplified model of fatty acid (FA) metabolism
Paper: Metabolic Plasticity of Acute Myeloid Leukemia. Johanna Kreitz, et al. Cells. 2019 Aug;8(8):805. PMC6721808, Figure 7
Candidate Homo sapiens genes, from OCR of the figure and alias matching: CD36, PML, FASN

Caption: Simplified model of fatty acid (FA) metabolism. Fatty acid synthesis (FAS) starts after acetyl-CoA is converted to malonyl-CoA by ACC. Malonyl-CoA is then further processed by FAS. On the right hand side, fatty acid oxidation (FAO) of acyl-CoA begins after fatty acids are transported into the cell by CD36 and converted to acyl-CoA. The translocation of acyl-CoA into the mitochondria is facilitated by CPT1/2. Avocatin B accumulates in mitochondria to inhibit FAO. While proliferating cells show elevated FAS for the generation of membranes, HSCs/LSCs upregulate FAO to maintain quiescence controlled by PML-PPARδ-FAO axis. PDH3, which is downregulated in AML, promotes FAO by decreasing ACC2 activity. LKB1-AMPK pathway inhibits ACC proteins and promotes FAO. Dotted lines indicate target genes of PPARδ. Abbreviations: ACC, acetyl-CoA carboxylase; AMPK, adenosine monophosphate (AMP)-activated kinase; CoA, Coenzyme A; CD, cluster of differentiation; CPT, carnitine palmitoyltransferase; FA, fatty acid; FABP, fatty acid binding protein; FADH2, flavin adenine dinucleotide; FAO, fatty acid oxidation; FASN, fatty acid synthase; HSC, hematopoietic stem cell; LSC, leukemic stem cell; LKB1, liver kinase B1; NADH, nicotinamide adenine dinucleotide; PDH3, Prolyl hydroxylase 3; PML, promyelocytic leukemia; PPARδ, Peroxisome proliferator-activated receptor; TCA, tricarboxylic acid. Circled numbers refer to metabolic response determinants in AML that are discussed in the Conclusion section.
